# PrpR regulon

Organism: Pseudomonas fluorescens Pf-5
Source: RegPrecise 3
Regulator type: Transcription factor
Regulation mode: repressor
Size: 4 genes in 2 operons
Method: comparative genomics reconstruction; positions are relative to the first gene's start codon

Regulated operons:
- prpR-prpB-prpC. Sites: ATTGTCGACAAT at -85 (score 5.8); GGTGTCGACAAT at -12 (score 4.8). Genes: prpR (PFL_1860): Propionate catabolism transcriptional regulator, GntR family; prpB (PFL_1861): Methylisocitrate lyase (EC 4.1.3.30); prpC (PFL_1862): 2-methylcitrate synthase (EC 2.3.3.5).
- acnB. Site: ATTGTCGGTAAT at -113 (score 4.4). Genes: acnB (PFL_2633): Aconitate hydratase 2 (EC 4.2.1.3) @ 2-methylisocitrate dehydratase (EC 4.2.1.99).

Biological process: Methylcitrate utilization
Effector: 2-methylcitrate
Regulator family: GntR/Others
Regulator locus tag: PFL_1860
Regulog: PrpR - Pseudomonadaceae
